ModelSEED model template for fungi. Each reaction is followed by the functional roles that bring it into a model.

H2O + Cephalosporin C <=> Acetate + H+ + Deacetylcephalosporin C (rxn02196; conditional)
Carbamoylphosphate + Deacetylcephalosporin C <=> Phosphate + O-Carbamoyl-deacetylcephalosporin C (rxn03545; conditional)
O2 + 2-Oxoglutarate + O-Carbamoyl-deacetylcephalosporin C <=> CO2 + Succinate + 7a-Hydroxy-o-carbamoyl-deacetylcephalosporin C (rxn03614; gapfilling)
S-Adenosyl-L-methionine + 7a-Hydroxy-o-carbamoyl-deacetylcephalosporin C <=> S-Adenosyl-homocysteine + H+ + Cephamycin C (rxn03615; gapfilling)
2-Oxoglutarate + Cephalosporin C <=> D-Glutamate + 7-(5-Carboxyl-5-oxopentanyl)aminocephalosporinate (rxn02197; conditional)
H2O2 + 7-(5-Carboxyl-5-oxopentanyl)aminocephalosporinate <=> H2O + CO2 + 7-Glutarylaminocephalosporanate (rxn05111; gapfilling)
H2O + 7-Glutarylaminocephalosporanate <=> H+ + Glutarate + 7-ACA (rxn05112; conditional)
CoA + Cephalosporin C <=> Acetyl-CoA + Deacetylcephalosporin C (rxn02198; conditional)
H2O + O2 + Cephalosporin C <=> NH3 + H2O2 + 7-(5-Carboxyl-5-oxopentanyl)aminocephalosporinate (rxn05110; conditional)
Isopenicillin N <=> Penicillin N (rxn02896; conditional)
O2 + 2-Oxoglutarate + Penicillin N <=> H2O + CO2 + Succinate + DAOC (rxn03613; conditional)
CO2 + Succinate + Deacetylcephalosporin C <=> O2 + 2-Oxoglutarate + DAOC (rxn03544; conditional)
H2O + 3 ATP + L-Cysteine + L-Valine + L-2-Aminoadipate <=> 3 PPi + 3 AMP + 3 H+ + ACV (rxn03326; conditional)
O2 + ACV <=> 2 H2O + Isopenicillin N (rxn03327; conditional)
H2O + Isopenicillin N + Acyl-CoA <=> CoA + H+ + L-2-Aminoadipate + Penam (rxn07098; conditional)
H2O + Penam <=> Carboxylic acid + 6-Aminopenicillanate (rxn06112; conditional)
H2O + Penam <=> H+ + Penicilloic acid (rxn07099; conditional)
  requires: beta-lactamase (EC 3.5.2.6)

Name of this pathway: Penicillin and cephalosporin biosynthesis